SLC25A44 (Homo sapiens): relations recorded in Comparative Toxicogenomics Database
This database curates links between chemicals and genes. Its gene-to-gene pairs are inferred by rule, often only because both genes are linked to the same chemical, so the cited papers may not show a direct effect.

SLC25A44 has its expression controlled by PON1 [PMID 21673326].
SLC25A44 is affected by Zinc deficiency [PMID 18593933]; acrolein [PMID 32699268]; aflatoxin B1 [PMID 27153756]; alpha-pinene [PMID 32699268]; aristolochic acid A [PMID 33212167]; atrazine [PMID 22378314]; cadmium atom [PMID 35301059]; copper(II) oxide [PMID 22077320]; cyclosporin A [PMID 20106945, 25562108]; doxorubicin [PMID 19277126, 29803840]; formaldehyde [PMID 20655997]; methotrexate [PMID 24449571]; methylmercury chloride [PMID 28001369]; ozone [PMID 32699268]; paracetamol [PMID 25704631, 33387578]; perfluorononanoic acid [PMID 32588087]; sunitinib [PMID 31533062]; thimerosal [PMID 27188386]; tunicamycin [PMID 22378314]; valproic acid [PMID 17292431, 23179753, 25192806, 25979313, 27188386, 29154799]; volatile organic compound [PMID 32699268].